# Cd3e-Nck1-Mink1 complex

Organism: Mus musculus
Source: CORUM
Purification: coimmunoprecipitation
Reference: PMID 15608642

Subunits (3):
- Mink1 (misshapen-like kinase 1 (zebrafish)): Misshapen-like kinase 1
- Cd3e (CD3 antigen, epsilon polypeptide): T-cell surface glycoprotein CD3 epsilon chain 
- Nck1 (non-catalytic region of tyrosine kinase adaptor protein 1): Putative uncharacterized protein

Functions: intracellular signal transduction
